Regulated entity: dioxygen
Type: small molecule
Organism: Homo sapiens
Identifier: CHEBI:15379

Curated causal relations that act on it:
- SOD1 (Superoxide dismutase [Cu-Zn]) up-regulates the quantity of dioxygen (small molecule) by chemical modification.
  Evidence (PMID 29301787; Homo sapiens): Oxidative stress contributes to diabetes mellitus (DM)–induced endothelial dysfunction, which is one of the most common causes of cardiovascular morbidity and mortality.1,2 The major cellular defense against superoxide (O2•−) is SODs (superoxide dismutases), which consists of the SOD1 (cytoplasmic copper zinc SOD [Cu/ZnSOD]), the SOD2 (mitochondrial MnSOD), and the SOD3 (extracellular Cu/ZnSOD).
- SOD2 (Superoxide dismutase [Mn], mitochondrial) up-regulates the quantity of dioxygen (small molecule) by chemical modification.
  Evidence (PMID 29301787; Homo sapiens): Oxidative stress contributes to diabetes mellitus (DM)–induced endothelial dysfunction, which is one of the most common causes of cardiovascular morbidity and mortality.1,2 The major cellular defense against superoxide (O2•−) is SODs (superoxide dismutases), which consists of the SOD1 (cytoplasmic copper zinc SOD [Cu/ZnSOD]), the SOD2 (mitochondrial MnSOD), and the SOD3 (extracellular Cu/ZnSOD).
- SOD3 (Extracellular superoxide dismutase [Cu-Zn]) up-regulates the quantity of dioxygen (small molecule) by chemical modification.
  Evidence (PMID 29301787; Homo sapiens): Oxidative stress contributes to diabetes mellitus (DM)–induced endothelial dysfunction, which is one of the most common causes of cardiovascular morbidity and mortality.1,2 The major cellular defense against superoxide (O2•−) is SODs (superoxide dismutases), which consists of the SOD1 (cytoplasmic copper zinc SOD [Cu/ZnSOD]), the SOD2 (mitochondrial MnSOD), and the SOD3 (extracellular Cu/ZnSOD).
- Cytochrome c oxidase-Mitochondrial respiratory chain complex IV (complex: NDUFA4, MT-CO1, MT-CO2, MT-CO3, COX6C, COX8A, COX5B, COX6A1, COX4I1, COX7A2, COX6B1, COX7C, COX5A, COX7B) down-regulates the quantity of dioxygen (small molecule) by chemical modification.
  Evidence (PMID 10563795; Homo sapiens): Cytochrome c oxidase catalyzes the reduction of molecular oxygen to water, a process in which four electrons, four protons, and one molecule of oxygen are consumed. The reaction is coupled to the pumping of four additional protons across the membrane. According to the currently accepted concept, the pumping of all four protons occurs after the binding of oxygen to the reduced enzyme and is exclusively coupled to the last two electron transfer steps.